Pathway figure: Statins as Repurposed Drugs in Gynecological Cancer: A Review
Paper: Statins as Repurposed Drugs in Gynecological Cancer: A Review. Kai-Hung Wang, et al. Int J Mol Sci. 2022 Nov;23(22):13937. PMC9695805, F1

Caption: The mevalonate pathway and the role of statin in regulating tumor progression and biosynthesis of cholesterol.
